Pathway figure: Time-course RNA-seq analysis reveals stage-specific and melatonin-triggered gene expression patterns during the hair follicle growth cycle in Capra hircus
Paper: Time-course RNA-seq analysis reveals stage-specific and melatonin-triggered gene expression patterns during the hair follicle growth cycle in Capra hircus. Chun Li, et al. BMC Genomics. 2022;23:140. PMC8848980, F3
Automatic matches of the figure's words to Homo sapiens gene names (unchecked): TNXB, COL1A2, COL27A1, CSF2RA, NGFR, CHAD, HGF, RELN, FLT4, PIK3CD, CSF2RB, PIK3AP1, PRKCB, CHRM2, CD3G, RASGRP2, ITGAL, RGS14, LAT, NCF1, CFTR, CX3CR1, WAS, GRAP, SELE, TNF, BLNK, NAIP, BTK, LTB, BMP2, BAMBI

Caption: Pathway-mRNA-lncRNA co-expression network. A total of 16 signaling pathways, 143 pathway genes, and 93 co-expressed lncRNAs (Pearson correlation ≥0.8) are involved in this network. The size of the pathway node is positively related to the number of genes connected to this pathway
